Reaction: luteolin (MNXM1086) + Glucosylated-Glucose-Acceptors (MNXM731054) = orientin (MNXM741608) + a non glucosylated D-glucose acceptor (MNXM96067)
Not balanced or not checked.
Compounds:
- luteolin (MNXM1086; chebi:57545), C15H9O6, charge -1, SMILES O=C1C=C(C2=CC(O)=C(O)C=C2)OC2=CC([O-])=CC(O)=C12
- Glucosylated-Glucose-Acceptors (MNXM731054; seedM:cpd27171), C6H11O6*, charge 0, SMILES [*]OC1O[C@H](CO)[C@@H](O)[C@H](O)[C@H]1O
- orientin (MNXM741608; chebi:7781), C21H20O11, charge 0, SMILES O=C1C=C(C2=CC(O)=C(O)C=C2)OC2=C([C@@H]3O[C@H](CO)[C@@H](O)[C@H](O)[C@H]3O)C(O)=CC(O)=C12
- a non glucosylated D-glucose acceptor (MNXM96067; metacycM:Non-Glucosylated-Glucose-Acceptors), H4O*, charge 0, SMILES [H]O[*]([H])([H])[H]

The same reaction in each source database:
- ModelSEED: Luteolin + Glucosylated-Glucose-Acceptors = Orientin + Non-Glucosylated-Glucose-Acceptors

Names: RXN-9081.c
EC numbers: 2.4.1.-
Source identifiers: ModelSEED rxn25359
MetaNetX MNXR177400
